Reaction: indole-3-acetyl-beta-1-D-glucoside:myo-inositol indoleacetyltransferase
KEGG reaction R04333

[Equation]
Indole-3-acetyl-beta-1-D-glucoside + myo-Inositol <=> D-Glucose + Indole-3-acetyl-myo-inositol

[Compounds]
* D-Glucose (C00031, C6H12O6)
* myo-Inositol (C00137, C6H12O6)
* Indole-3-acetyl-myo-inositol (C03868, C16H19NO7)
* Indole-3-acetyl-beta-1-D-glucoside (C04197, C16H19NO7)

[Substrate-product pairs]
* D-Glucose / Indole-3-acetyl-beta-1-D-glucoside (RC00055)
* myo-Inositol / Indole-3-acetyl-myo-inositol (RC00055)

[Enzymes]
* indoleacetylglucose---inositol O-acyltransferase (EC 2.3.1.72)

[Cross-references]
* RHEA: 21183
